EC 1.1.1.146: 11beta-hydroxysteroid dehydrogenase (BRENDA) (part 14 of 15)

Ryu, J.H.; Kim, S.; Han, H.Y.; Son, H.J.; Lee, H.J.; Shin, Y.A.; Kim, J.S.; Park, H.G. Synthesis and biological evaluation of picolinamides as potent inhibitors of 11beta-hydroxysteroid dehydrogenase type 1 (11beta-HSD1) (2015), Bioorg. Med. Chem. Lett., 25, 695-700.
Organisms: Homo sapiens
Protein: HSD11B1 (P28845)
Natural substrates and products: cortisone + NADPH + H+ -> cortisol + NADP+
Cofactors: NADPH
Inhibitors (-): (1-[6-[(5-hydroxytricyclo[3.3.1.1~3,7~]decan-2-yl)carbamoyl]pyridin-2-yl]piperidin-4-yl)acetic acid; 3-(1-[6-[(5-hydroxytricyclo[3.3.1.1~3,7~]decan-2-yl)carbamoyl]pyridin-2-yl]piperidin-4-yl)propanoic acid; 6-(4-benzylpiperazin-1-yl)-N-(5-hydroxytricyclo[3.3.1.1~3,7~]decan-2-yl)pyridine-2-carboxamide; 6-(4-hydroxy-4-methylpiperidin-1-yl)-N-(5-hydroxytricyclo[3.3.1.1~3,7~]decan-2-yl)pyridine-2-carboxamide; 6-(4-hydroxy-4-phenylpiperidin-1-yl)-N-(5-hydroxytricyclo[3.3.1.1~3,7~]decan-2-yl)pyridine-2-carboxamide; 6-(4-hydroxy-4-propylpiperidin-1-yl)-N-(5-hydroxytricyclo[3.3.1.1~3,7~]decan-2-yl)pyridine-2-carboxamide; 6-[4-(2-amino-2-oxoethyl)piperidin-1-yl]-N-(5-hydroxytricyclo[3.3.1.1~3,7~]decan-2-yl)pyridine-2-carboxamide; 6-[4-(3-amino-3-oxopropyl)piperidin-1-yl]-N-(5-hydroxytricyclo[3.3.1.1~3,7~]decan-2-yl)pyridine-2-carboxamide; 6-[4-(4-cyanophenyl)piperazin-1-yl]-N-(5-hydroxytricyclo[3.3.1.1~3,7~]decan-2-yl)pyridine-2-carboxamide; 6-[4-(4-hydroxyphenyl)piperazin-1-yl]-N-(5-hydroxytricyclo[3.3.1.1~3,7~]decan-2-yl)pyridine-2-carboxamide; 6-[4-(hydroxymethyl)piperidin-1-yl]-N-(5-hydroxytricyclo[3.3.1.1~3,7~]decan-2-yl)pyridine-2-carboxamide; AMG-221; AZD-4071; BMS30; Merck-544; N-(5-hydroxytricyclo[3.3.1.1~3,7~]decan-2-yl)-6-(4-phenylpiperazin-1-yl)pyridine-2-carboxamide; N-(5-hydroxytricyclo[3.3.1.1~3,7~]decan-2-yl)-6-(piperidin-1-yl)pyridine-2-carboxamide; N-(5-hydroxytricyclo[3.3.1.1~3,7~]decan-2-yl)-6-[4-(pyridin-2-yl)piperazin-1-yl]pyridine-2-carboxamide; N-(5-hydroxytricyclo[3.3.1.1~3,7~]decan-2-yl)-6-[4-hydroxy-4-(trifluoromethyl)piperidin-1-yl]pyridine-2-carboxamide; N-(5-hydroxytricyclo[3.3.1.1~3,7~]decan-2-yl)-6-[4-[(pyridin-3-yl)methyl]piperazin-1-yl]pyridine-2-carboxamide; N-(trans-4-hydroxycyclohexyl)-6-(piperidin-1-yl)pyridine-2-carboxamide; N-cyclohexyl-6-(piperidin-1-yl)picolinamide; N-cyclopropyl-N-(cis-4-hydroxy-4-methylcyclohexyl)-6-(piperidin-1-yl)pyridine-2-carboxamide; N-cyclopropyl-N-(cis-4-hydroxycyclohexyl)-6-(piperidin-1-yl)pyridine-2-carboxamide; N-cyclopropyl-N-(trans-4-hydroxy-4-methylcyclohexyl)-6-(piperidin-1-yl)pyridine-2-carboxamide; N-cyclopropyl-N-(trans-4-hydroxycyclohexyl)-6-(piperidin-1-yl)pyridine-2-carboxamide; N-cyclopropyl-N-[cis-4-hydroxy-4-(trifluoromethyl)cyclohexyl]-6-(piperidin-1-yl)pyridine-2-carboxamide; N-cyclopropyl-N-[trans-4-hydroxy-4-(trifluoromethyl)cyclohexyl]-6-(piperidin-1-yl)pyridine-2-carboxamide; PF-915275
IC50: 0.0000017 mM for N-(5-hydroxytricyclo[3.3.1.1~3,7~]decan-2-yl)-6-(piperidin-1-yl)pyridine-2-carboxamide (at 37°C, pH not specified in the publication); 0.0000018 mM for N-cyclopropyl-N-(cis-4-hydroxycyclohexyl)-6-(piperidin-1-yl)pyridine-2-carboxamide (at 37°C, pH not specified in the publication); 0.0000019 mM for 6-[4-(hydroxymethyl)piperidin-1-yl]-N-(5-hydroxytricyclo[3.3.1.1~3,7~]decan-2-yl)pyridine-2-carboxamide (at 37°C, pH not specified in the publication); 0.0000027 mM for N-(5-hydroxytricyclo[3.3.1.1~3,7~]decan-2-yl)-6-[4-hydroxy-4-(trifluoromethyl)piperidin-1-yl]pyridine-2-carboxamide (at 37°C, pH not specified in the publication); 0.0000028 mM for 6-[4-(4-cyanophenyl)piperazin-1-yl]-N-(5-hydroxytricyclo[3.3.1.1~3,7~]decan-2-yl)pyridine-2-carboxamide (at 37°C, pH not specified in the publication); 0.0000031 mM for 6-[4-(4-hydroxyphenyl)piperazin-1-yl]-N-(5-hydroxytricyclo[3.3.1.1~3,7~]decan-2-yl)pyridine-2-carboxamide (at 37°C, pH not specified in the publication); 0.0000032 mM for 6-(4-hydroxy-4-phenylpiperidin-1-yl)-N-(5-hydroxytricyclo[3.3.1.1~3,7~]decan-2-yl)pyridine-2-carboxamide (at 37°C, pH not specified in the publication); 0.0000032 mM for 6-(4-hydroxy-4-propylpiperidin-1-yl)-N-(5-hydroxytricyclo[3.3.1.1~3,7~]decan-2-yl)pyridine-2-carboxamide (at 37°C, pH not specified in the publication); 0.0000037 mM for N-(5-hydroxytricyclo[3.3.1.1~3,7~]decan-2-yl)-6-[4-(pyridin-2-yl)piperazin-1-yl]pyridine-2-carboxamide (at 37°C, pH not specified in the publication); 0.0000037 mM for N-cyclopropyl-N-[trans-4-hydroxy-4-(trifluoromethyl)cyclohexyl]-6-(piperidin-1-yl)pyridine-2-carboxamide (at 37°C, pH not specified in the publication); 0.0000038 mM for N-(5-hydroxytricyclo[3.3.1.1~3,7~]decan-2-yl)-6-(4-phenylpiperazin-1-yl)pyridine-2-carboxamide (at 37°C, pH not specified in the publication); 0.0000039 mM for 6-(4-hydroxy-4-methylpiperidin-1-yl)-N-(5-hydroxytricyclo[3.3.1.1~3,7~]decan-2-yl)pyridine-2-carboxamide (at 37°C, pH not specified in the publication); 0.0000041 mM for 6-[4-(3-amino-3-oxopropyl)piperidin-1-yl]-N-(5-hydroxytricyclo[3.3.1.1~3,7~]decan-2-yl)pyridine-2-carboxamide (at 37°C, pH not specified in the publication); 0.0000046 mM for N-cyclopropyl-N-(cis-4-hydroxy-4-methylcyclohexyl)-6-(piperidin-1-yl)pyridine-2-carboxamide (at 37°C, pH not specified in the publication); 0.0000064 mM for N-cyclopropyl-N-(trans-4-hydroxy-4-methylcyclohexyl)-6-(piperidin-1-yl)pyridine-2-carboxamide (at 37°C, pH not specified in the publication); 0.0000066 mM for 6-[4-(2-amino-2-oxoethyl)piperidin-1-yl]-N-(5-hydroxytricyclo[3.3.1.1~3,7~]decan-2-yl)pyridine-2-carboxamide (at 37°C, pH not specified in the publication); 0.0000068 mM for 6-(4-benzylpiperazin-1-yl)-N-(5-hydroxytricyclo[3.3.1.1~3,7~]decan-2-yl)pyridine-2-carboxamide (at 37°C, pH not specified in the publication); 0.0000072 mM for N-(5-hydroxytricyclo[3.3.1.1~3,7~]decan-2-yl)-6-(4-phenylpiperazin-1-yl)pyridine-2-carboxamide (at 37°C, pH not specified in the publication); 0.0000087 mM for 3-(1-[6-[(5-hydroxytricyclo[3.3.1.1~3,7~]decan-2-yl)carbamoyl]pyridin-2-yl]piperidin-4-yl)propanoic acid (at 37°C, pH not specified in the publication); 0.0000095 mM for N-(5-hydroxytricyclo[3.3.1.1~3,7~]decan-2-yl)-6-[4-[(pyridin-3-yl)methyl]piperazin-1-yl]pyridine-2-carboxamide (at 37°C, pH not specified in the publication); 0.000013 mM for N-cyclopropyl-N-[cis-4-hydroxy-4-(trifluoromethyl)cyclohexyl]-6-(piperidin-1-yl)pyridine-2-carboxamide (at 37°C, pH not specified in the publication); 0.000018 mM for (1-[6-[(5-hydroxytricyclo[3.3.1.1~3,7~]decan-2-yl)carbamoyl]pyridin-2-yl]piperidin-4-yl)acetic acid (at 37°C, pH not specified in the publication); 0.000021 mM for N-cyclopropyl-N-(trans-4-hydroxycyclohexyl)-6-(piperidin-1-yl)pyridine-2-carboxamide (at 37°C, pH not specified in the publication); 0.000027 mM for N-(trans-4-hydroxycyclohexyl)-6-(piperidin-1-yl)pyridine-2-carboxamide (at 37°C, pH not specified in the publication); 0.000058 mM for N-cyclohexyl-6-(piperidin-1-yl)picolinamide (at 37°C, pH not specified in the publication)
Localisation: microsome
Source tissue: liver
Cloning: expressed in HEK-293 cells
Names used: 11beta-HSD1; 11beta-hydroxysteroid dehydrogenase type 1

Cherkasova, O.P.; Selyatitskaya, V.G.; Palchikova, N.A.; Kuznetsova, N.V. Activity of 11beta-hydroxysteroid dehydrogenase in the adrenal glands, liver, and kidneys of rats with experimental diabetes (2014), Bull. Exp. Biol. Med., 158, 185-187.
Organisms: Rattus norvegicus
Expression: up-regulated (the enzyme activity is increased 3-4fold in the adrenal glands in the course of development of alloxan diabetes)
Source tissue: adrenal gland; kidney; liver
Names used: 11beta-HSD; 11beta-hydroxysteroid dehydrogenase

Morelli, V.; Polledri, E.; Mercadante, R.; Zhukouskaya, V.; Palmieri, S.; Beck-Peccoz, P.; Spada, A.; Fustinoni, S.; Chiodini, I. The activity of 11beta-hydroxysteroid dehydrogenase type 2 enzyme and cortisol secretion in patients with adrenal incidentalomas (2016), Endocrine, 53, 809-815.
Organisms: Homo sapiens
Natural substrates and products: cortisol + NADP+ -> cortisone + NADPH + H+
Cofactors: NADP+
Application: medicine (the enzyme activity is inversely associated with urinary cortisol/cortisone levels and it is not associated with the subclinical hypercortisolism complications)
Names used: 11beta-hydroxysteroid dehydrogenase type 2; Hsd11B2

Coutinho, A.E.; Kipari, T.M.; Zhang, Z.; Esteves, C.L.; Lucas, C.D.; Gilmour, J.S.; Webster, S.P.; Walker, B.R.; Hughes, J.; Savill, J.S.; Seckl, J.R.; Rossi, A.G.; Chapman, K.E. 11beta-Hydroxysteroid dehydrogenase type 1 is expressed in neutrophils and restrains an inflammatory response in male mice (2016), Endocrinology, 157, 2928-2936.
Organisms: Mus musculus
Natural substrates and products: cortisone + NADPH + H+ -> cortisol + NADP+
Substrates and products: 11-dehydrocorticosterone + NADPH + H+ -> corticosterone + NADP+
Cofactors: NADPH
Inhibitors (-): UE2316 (selective isoform 11beta-HSD1 inhibitor)
Expression: up-regulated (the enzyme is highly expressed in immune cells elicited to the mouse peritoneum during thioglycollate-induced peritonitis)
Source tissue: neutrophil
Names used: 11beta-HSD1; 11beta-hydroxysteroid dehydrogenase type 1

Dube, S.; Norby, B.J.; Pattan, V.; Carter, R.E.; Basu, A.; Basu, R. 11beta-hydroxysteroid dehydrogenase types 1 and 2 activity in subcutaneous adipose tissue in humans: implications in obesity and diabetes (2015), J. Clin. Endocrinol. Metab., 100, E70-E76.
Organisms: Homo sapiens
Natural substrates and products: cortisol + NADP+ <=> cortisone + NADPH + H+; cortisone + NADPH + H+ <=> cortisol + NADP+
Cofactors: NADP+; NADPH
Source tissue: adipose tissue
Names used: 11beta-HSD-1; 11beta-HSD-2; 11beta-hydroxysteroid dehydrogenase type 1; 11beta-hydroxysteroid dehydrogenase type 2

Tagawa, N.; Kubota, S.; Kato, I.; Kobayashi, Y. Resveratrol inhibits 11beta-hydroxysteroid dehydrogenase type 1 activity in rat adipose microsomes (2013), J. Endocrinol., 218, 311-320.
Organisms: Rattus norvegicus
Natural substrates and products: cortisone + NADPH + H+ -> cortisol + NADP+
Substrates and products: 11-dehydrocorticosterone + NADPH + H+ -> ?; corticosterone + NADPH + H+ -> ?
Cofactors: NADPH
Inhibitors (-): resveratrol (non-competitive inhibitor)
Ki: 0.0396 mM for resveratrol (at pH 7.4 and 37°C)
IC50: 0.0352 mM for resveratrol (at pH 7.4 and 37°C)
Localisation: microsome
Source tissue: 3T3-L1 cell; adipocyte; adipose tissue; kidney; liver
Names used: 11beta-HSD1; 11beta-HSD2; 11beta-hydroxysteroid dehydrogenase type 1; 11beta-hydroxysteroid dehydrogenase type 2

Scott, J.S.; Goldberg, F.W.; Turnbull, A.V. Medicinal chemistry of inhibitors of 11beta-hydroxysteroid dehydrogenase type 1 (11beta-HSD1) (2014), J. Med. Chem., 57, 4466-4486.
Organisms: Homo sapiens
Protein: HSD11B1 (P28845)
Natural substrates and products: cortisone + NADPH + H+ -> cortisol + NADP+
Cofactors: NADPH
Names used: 11beta-HSD1; 11beta-hydroxysteroid dehydrogenase type 1

Odermatt, A.; Klusonova, P. 11beta-Hydroxysteroid dehydrogenase 1: Regeneration of active glucocorticoids is only part of the story (2015), J. Steroid Biochem. Mol. Biol., 151, 85-92.
Organisms: Mus musculus
Natural substrates and products: cortisone + NADPH + H+ <=> cortisol + NADP+
Substrates and products: 11-dehydrocorticosterone + NADPH + H+ -> corticosterone + NADP+; 11-oxotestosterone + NADPH + H+ -> ?; 4-nitroacetophenone + NADPH + H+ -> ?; 4-nitrobenzaldehyde + NADPH + H+ -> ?; 7-oxocholesterol + NADPH + H+ -> 7alpha-hydroxycholesterol + NADP+; 7-oxolithocholic acid + NADPH + H+ -> ?; bupropion + NADPH + H+ -> threohydrobupropion; DFU-lactol + NADPH + H+ -> ?; itrosamineketone + NADPH + H+ -> ?; ketoprofen + NADPH + H+ -> ?; metyrapone + NADPH + H+ -> 7alpha-hydroxycholesterol + NADP+; oracin + NADPH + H+ -> ?; triadimefon + NADPH + H+ -> ?
Cofactors: NAD+; NADPH
Inhibitors (-): dihydrotestosterone
Localisation: endoplasmic reticulum
Source tissue: liver
Names used: 11beta-HSD1; 11beta-hydroxysteroid dehydrogenase 1

Vitku, J.; Starka, L.; Bicikova, M.; Hill, M.; Heracek, J.; Sosvorova, L.; Hampl, R. Endocrine disruptors and other inhibitors of 11beta-hydroxysteroid dehydrogenase 1 and 2: Tissue-specific consequences of enzyme inhibition (2016), J. Steroid Biochem. Mol. Biol., 155, 207-216.
Organisms: Homo sapiens
Natural substrates and products: cortisol + NADP+ <=> cortisone + NADPH + H+; cortisone + NADPH + H+ <=> cortisol + NADP+
Cofactors: NADP+; NADPH
Inhibitors (-): (1E,4E)-1,5-bis(3-methylthiophen-2-yl)penta-1,4-dien-3-one; (1E,4E)-1,5-bis(thiophen-2-yl)cyclohexanone; (1E,4E)-1,5-bis(thiophen-2-yl)penta-1,4-dien-3-one; (20R,23E)-eupha-8,23-diene-3beta,25-diol; (24R)-eupha-8,25-diene-3beta,24-diol; 2'-hydroxyflavanone; 2,2'-Dihydroxybiphenyl; 2-bis(p-hydroxyphenyl)-1,1,1-trichloroethane; 3-methylchrysazin; 4'-hydroxyflavanone; 4-n-nonylphenol; 4-n-octylphenol; 4-nonylphenol; 4-tert-octylphenol; 6-hydroxyflavanone; abietic acid; aloe emodin; bisphenol A; carbenoxolone; curcumin; di-n-butyl phthalate; dibenzoylmethane; dibutyltin; dicyclohexyl benzene-1,2-dicarboxylate; diethylhexyl adipate; diphenyltin; dipropyl phthalate; Disulfiram; emodin; endosulfan; epigallocatechine-3-gallate; euphane-3beta,20-dihydroxy-24-ene; flavanone; Fusidic acid; glycyrrhetinic acid; kansenone; kansuinone; maneb; methoxychlor; methyl jasmonate; mono(2-ethylhexyl)phthalate; perfluorohexanesulfonate; Perfluorooctanoic acid; perfluorooctyl sulfonate; pyrrolidine dithiocarbamate; resveratrol; rheochrysidin; thiram; tributyltin; Triphenyltin; zearalenone; zineb
Source tissue: adipose tissue; brain; colon; kidney; placenta; testis
Names used: 11beta-hydroxysteroid dehydrogenase; 11betaHSD1 (isoform); 11betaHSD2 (isoform)

Penno, C.A.; Morgan, S.A.; Rose, A.J.; Herzig, S.; Lavery, G.G.; Odermatt, A. 11beta-Hydroxysteroid dehydrogenase-1 is involved in bile acid homeostasis by modulating fatty acid transport protein-5 in the liver of mice (2014), Mol. Metab., 3, 554-564.
Organisms: Mus musculus
Function: metabolism (11beta-hydroxysteroid dehydrogenase-1 is involved in bile acid homeostasis by modulating fatty acid transport protein-5 in the liver of mice)
Source tissue: liver
Names used: 11beta-HSD1; 11beta-hydroxysteroid dehydrogenase-1

Schmidt, M.; Straub, R.H. 11beta-Hydroxysteroid dehydrogenase enzymes modulate effects of glucocorticoids in rheumatoid arthritis synovial cells (2015), Neuroimmunomodulation, 22, 40-45.
Organisms: Homo sapiens
Natural substrates and products: cortisol + NADP+ -> cortisone + NADPH + H+ (substrate for isoforms 11betaHSD1 and 11betaHSD2); cortisone + NADPH + H+ -> cortisol + NADP+ (substrate for isoform 11betaHSD1 only)
Cofactors: NADPH
Expression: up-regulated (the enzyme is upregulated in rheumatoid arthritis)
Source tissue: fibroblast (isoform 11betaHSD1); lymphocyte (isoform 11betaHSD2); macrophage (isoform 11betaHSD2); osteoblast (isoform 11betaHSD1); synovial tissue
Names used: 11beta-hydroxysteroid dehydrogenase; 11betaHSD1 (isoform); 11betaHSD2 (isoform)

Chen, X.; Dong, Y.; Cao, S.; Li, X.; Wang, Z.; Chen, R.; Ge, R.S. Effects of polybrominated diphenyl ethers on rat and human 11beta-hydroxysteroid dehydrogenase 1 and 2 activities (2016), Pharmacology, 98, 115-123.
Organisms: Homo sapiens, Rattus norvegicus
Inhibitors (-): BDE-100 (inhibitor of isoform HSD11B2) [Homo sapiens]; BDE-153 (inhibitor of isoform HSD11B2) [Homo sapiens]; BDE-3 (inhibitor of isoform HSD11B2) [Rattus norvegicus]; BDE-47 (inhibitor of isoform HSD11B2) [Rattus norvegicus]; isoform HSD11B1 is not inhibited by 4-bromobiphenyl, BDE-3, BDE-47, BDE-100, and BDE-153 [Homo sapiens, Rattus norvegicus]
IC50: 0.00441 mM for BDE-153 (pH and temperature not specified in the publication) [Homo sapiens]; 0.00595 mM for BDE-47 (pH and temperature not specified in the publication) [Rattus norvegicus]; 0.01197 mM for BDE-100 (pH and temperature not specified in the publication) [Homo sapiens]; 0.01242 mM for BDE-3 (pH and temperature not specified in the publication) [Rattus norvegicus]
Names used: 11beta-hydroxysteroid dehydrogenase [Homo sapiens, Rattus norvegicus]; HSD11B1 (isoform) [Homo sapiens, Rattus norvegicus]; Hsd11B2 (isoform) [Homo sapiens, Rattus norvegicus]

Ergang, P.; Kuzelova, A.; Sotak, M.; Klusonova, P.; Makal, J.; Pacha, J. Distinct effect of stress on 11beta-hydroxysteroid dehydrogenase type 1 and corticosteroid receptors in dorsal and ventral hippocampus (2014), Physiol. Res., 63, 255-261.
Organisms: Rattus norvegicus
Expression: up-regulated (stress stimulates isoform 11HSD1 expression in the ventral hippocampus)
Source tissue: hippocampus
Names used: 11beta-hydroxysteroid dehydrogenase type 1; 11HSD1

Li, X.; Hu, G.; Li, X.; Wang, Y.Y.; Hu, Y.Y.; Zhou, H.; Latif, S.A.; Morris, D.J.; Chu, Y.; Zheng, Z.; Ge, R.S. Metabolic coupling determines the activity: comparison of 11beta-hydroxysteroid dehydrogenase 1 and its coupling between liver parenchymal cells and testicular Leydig cells (2015), PLoS ONE, 10, e0141767.
Organisms: Homo sapiens, Rattus norvegicus
Protein: HSD11B1 (P28845) [Homo sapiens]
Substrates and products: 11-dehydrocorticosterone + NADPH + H+ -> corticosterone + NADP+ [Rattus norvegicus]; cortisone + NADPH + H+ -> cortisol + NADP+ [Homo sapiens]; in liver cells, isoform 11beta-HSD1 behaves as a primary reductase, while in Leydig cells it acts as a primary oxidase [Rattus norvegicus, Homo sapiens]
Cofactors: NADPH [Rattus norvegicus, Homo sapiens]
Activators (+): D-glucose 6-phosphate (stimulates isoform 11beta-HSD1 reductase activity in liver but not in testis) [Rattus norvegicus, Homo sapiens]
Localisation: microsome [Rattus norvegicus, Homo sapiens]
Source tissue: Leydig cell [Rattus norvegicus, Homo sapiens]; liver parenchymal cell [Rattus norvegicus, Homo sapiens]
Names used: 11beta-HSD1 [Rattus norvegicus, Homo sapiens]; 11beta-hydroxysteroid dehydrogenase 1 [Rattus norvegicus, Homo sapiens]

Hintzpeter, J.; Stapelfeld, C.; Loerz, C.; Martin, H.J.; Maser, E. Green tea and one of its constituents, epigallocatechine-3-gallate, are potent inhibitors of human 11beta-hydroxysteroid dehydrogenase type 1 (2014), PLoS ONE, 9, e84468.
Organisms: Homo sapiens
Protein: HSD11B1 (P28845)
Natural substrates and products: cortisone + NADPH + H+ -> cortisol + NADP+
Cofactors: NADPH
Inhibitors (-): (-)-catechin (about 98% activity at 0.2 mM); (-)-epicatechin (about 95% activity at 0.2 mM); (-)-epigallocatechin (less than 80% activity at 0.2 mM); (-)-epigallocatechin 3-gallate (potent inhibitor, less than 10% activity at 0.2 mM); (-)-gallocatechin (less than 30% activity at 0.2 mM); tea extracts inhibit isoform 11beta-HSD1 mediated cortisone reduction, where green tea exhibits the highest inhibitory potency with an IC50 value of 3.749 mg dried tea leaves per ml
Ki: 0.01874 mM for (-)-epigallocatechin 3-gallate (purified enzyme, at pH 7.4 and 37°C); 0.02268 mM for (-)-epigallocatechin 3-gallate (unpurified enzyme, at pH 7.4 and 37°C)
IC50: 0.05799 mM for (-)-epigallocatechin 3-gallate (for cortisone reduction, at pH 7.4 and 37°C); 0.1312 mM for (-)-epigallocatechin 3-gallate (for cortisol oxidation, at pH 7.4 and 37°C)
Localisation: microsome
Source tissue: liver
Names used: 11beta-HSD1; 11beta-hydroxysteroid dehydrogenase type 1

Almanzar, G.; Mayerl, C.; Seitz, J.C.; Hoefner, K.; Brunner, A.; Wild, V.; Jahn, D.; Geier, A.; Fassnacht, M.; Prelog, M. Expression of 11beta-hydroxysteroid-dehydrogenase type 2 in human thymus (2016), Steroids, 110, 35-40.
Organisms: Homo sapiens
Natural substrates and products: cortisol + NADP+ -> cortisone + NADPH + H+
Cofactors: NADP+
Source tissue: kidney; peripheral blood mononuclear cell; thymus (significant expression of isoform 11beta-HSD2 protein is found at single cell level in thymus parenchyma, at perivascular sites of capillaries and small vessels penetrating the thymus lobuli and within Hassall's bodies); umbilical vein endothelial cell
Subunits: x * 40000, SDS-PAGE
Molecular weight: 40000 Da (x * 40000, SDS-PAGE)
Names used: 11beta-HSD2; 11beta-hydroxysteroid dehydrogenase type 2

Voisin, M.; de Medina, P.; Mallinger, A.; Dalenc, F.; Huc-Claustre, E.; et, al. Identification of a tumor-promoter cholesterol metabolite in human breast cancers acting through the glucocorticoid receptor (2017), Proc. Natl. Acad. Sci. USA, 114, E9346-E9355.
Organisms: Homo sapiens
Protein: HSD11B2 (P80365)
Substrates and products: cholestane-3beta,5alpha,6beta-triol + NAD(P)+ -> 6-oxocholestan-3beta,5alpha-diol + NAD(P)H + H+
Source tissue: MCF-7 cell; MDA-MB-231 cell
Application: medicine (in breast cancer tissue, cholesterol epoxide hydrolase ChEH metabolizes cholesterol-5,6-epoxide into cholestane-3beta,5alpha,6beta-triol, which is transformed into the oncometabolite 6-oxo-cholestan-3beta,5alpha-diol by 11beta-hydroxysteroid-dehydrogenase 11betaHSD2. ChEH inhibition and 11betaHSD2 silencing inhibit 6-oxo-cholestan-3beta,5alpha-diol production and tumor growth. Patient breast cancer samples show significantly increased 6-oxocholestan-3beta,5alpha-diol levels and greater ChEH and 11betaHSD2 protein expression compared with normal tissues, and 11betaHSD2 and ChEH overexpression correlate with a higher risk of patient death)

Huebner, H.; Heussner, K.; Ruebner, M.; Schmid, M.; Nadal, J.; Woelfle, J.; Hartner, A.; Menendez-Castro, C.; Rauh, M.; Beckmann, M.W.; Kehl, S.; Fahlbusch, F.B. Influence of labor on direct and indirect determinants of placental 11beta-hydroxysteroid dehydrogenase activity (2021), Arch. Gynecol. Obstet., 303, 401-408 .
Organisms: Homo sapiens
Protein: HSD11B2 (P80365)
Natural substrates and products: cortisol + NADP+ -> cortisone + NADPH + H+
Localisation: microsome
Source tissue: placenta
Names used: 11beta-HSD2; 11beta-hydroxysteroid dehydrogenase type 2; Hsd11B2

Studzinska, R.; Kolodziejska, R.; Kupczyk, D.; Plazinski, W.; Kosmalski, T. A novel derivatives of thiazol-4(5H)-one and their activity in the inhibition of 11beta-hydroxysteroid dehydrogenase type 1 (2018), Bioorg. Chem., 79, 115-121 .
Organisms: Homo sapiens
Protein: HSD11B1 (P28845)
Natural substrates and products: cortisone + NADPH + H+ => cortisol + NADP+
Inhibitors (-): 2-(allylamino)-1-thia-3-azaspiro[4.3]oct-2-en-4-one (38.03% inhibition of isoform 11beta-HSD1 at 0.01 mM, 22.6% inhibition of isoform 11beta-HSD2 at 0.01 mM); 2-(allylamino)-1-thia-3-azaspiro[4.5]dec-2-en-4-one (71.27% inhibition of isoform 11beta-HSD1 at 0.01 mM, 23.97% inhibition of isoform 11beta-HSD2 at 0.01 mM); 2-(allylamino)-5-(4-bromophenyl)thiazol-4(5H)-one (13.46% inhibition of isoform 11beta-HSD1 at 0.01 mM, 1.34% inhibition of isoform 11beta-HSD2 at 0.01 mM); not inhibited by 2-(allylamino)thiazol-4(5H)-one, 2-(allylamino)-5-methylthiazol-4(5H)-one, 2-(allylamino)-5-ethylthiazol-4(5H)-one, 2-(allylamino)-5-propylthiazol-4(5H)-one, 2-(allylamino)-5-isopropylthiazol-4(5H)-one, 2-(allylamino)-5,5-dimethylthiazol-4(5H)-one, and 2-(allylamino)-5-phenylthiazol-4(5H)-one
IC50: 0.0025 mM for 2-(allylamino)-1-thia-3-azaspiro[4.5]dec-2-en-4-one (isoform 11beta-HSD1, at pH 7.4 and 37°C); 0.036 mM for 2-(allylamino)-1-thia-3-azaspiro[4.3]oct-2-en-4-one (isoform 11beta-HSD1, at pH 7.4 and 37°C); 0.05 mM for 2-(allylamino)-5-(4-bromophenyl)thiazol-4(5H)-one (IC50 above 0.05 mM, isoform 11beta-HSD1, at pH 7.4 and 37°C)
Source tissue: adipose tissue; brain; liver
Names used: 11beta-HSD1 (isoform); 11beta-hydroxysteroid dehydrogenase type 1

Studzinska, R.; Kupczyk, D.; Plazinska, A.; Kolodziejska, R.; Kosmalski, T.; Modzelewska-Banachiewicz, B. Thiazolo[3,2-a]pyrimidin-5-one derivatives as a novel class of 11beta-hydroxysteroid dehydrogenase inhibitors (2018), Bioorg. Chem., 81, 21-26 .
Organisms: Homo sapiens
Protein: HSD11B1 (P28845)
Natural substrates and products: cortisone + NADPH + H+ => cortisol + NADP+
Cofactors: NADPH (dependent on)
Inhibitors (-): 2,6,7-trimethyl-5H-[1,3]thiazolo[3,2-a]pyrimidin-5-one (30.88% inhibition of isoform 11beta-HSD1 at 0.01 mM); 2,6-dimethyl-5H-[1,3]thiazolo[3,2-a]pyrimidin-5-one (20.59% inhibition of isoform 11beta-HSD1 at 0.01 mM); 2,7-dimethyl-5H-[1,3]thiazolo[3,2-a]pyrimidin-5-one (17.65% inhibition of isoform 11beta-HSD1 at 0.01 mM); 2,7-dimethyl-6-nitro-5H-[1,3]thiazolo[3,2-a]pyrimidin-5-one (20.59% inhibition of isoform 11beta-HSD1 at 0.01 mM); 2-(bromomethyl)-6,7-dimethyl-2,3-dihydro-5H-[1,3]thiazolo[3,2-a]pyrimidin-5-one (33.82% inhibition of isoform 11beta-HSD1 at 0.01 mM); 2-(bromomethyl)-7-methyl-2,3-dihydro-5H-[1,3]thiazolo[3,2-a]pyrimidin-5-one (2.94% inhibition of isoform 11beta-HSD1 at 0.01 mM); 2-(bromomethyl)-7-methyl-6-nitro-2,3-dihydro-5H-[1,3]thiazolo[3,2-a]pyrimidin-5-one (32.35% inhibition of isoform 11beta-HSD1 at 0.01 mM); 2-(iodomethyl)-2,3,6,7,8,9-hexahydro-5H-[1,3]thiazolo[2,3-b]quinazolin-5-one (27.94% inhibition of isoform 11beta-HSD1 at 0.01 mM); 2-(iodomethyl)-2,3,7,8,9,10-hexahydrocyclohepta[d][1,3]thiazolo[3,2-a]pyrimidin-5(6H)-one (23.53% inhibition of isoform 11beta-HSD1 at 0.01 mM); 2-(iodomethyl)-6-methyl-2,3-dihydro-5H-[1,3]thiazolo[3,2-a]pyrimidin-5-one (13.24% inhibition of isoform 11beta-HSD1 at 0.01 mM); 2-methyl-5H-[1,3]thiazolo[3,2-a]pyrimidin-5-one (29.41% inhibition of isoform 11beta-HSD1 at 0.01 mM); 2-methyl-6,7,8,9-tetrahydro-5H-[1,3]thiazolo[2,3-b]quinazolin-5-one (13.24% inhibition of isoform 11beta-HSD1 at 0.01 mM); 2-methyl-7,8,9,10-tetrahydrocyclohepta[d][1,3]thiazolo[3,2-a]pyrimidin-5(6H)-one (14.71% inhibition of isoform 11beta-HSD1 at 0.01 mM); 6-bromo-2,7-dimethyl-5H-[1,3]thiazolo[3,2-a]pyrimidin-5-one (2.94% inhibition of isoform 11beta-HSD1 at 0.01 mM); 6-bromo-2-(bromomethyl)-2,3-dihydro-5H-[1,3]thiazolo[3,2-a]pyrimidin-5-one (25% inhibition of isoform 11beta-HSD1 at 0.01 mM); 6-bromo-2-(iodomethyl)-2,3-dihydro-5H-[1,3]thiazolo[3,2-a]pyrimidin-5-one (32.35% inhibition of isoform 11beta-HSD1 at 0.01 mM); 7-(cyclohexylmethyl)-2-iodomethyl-2,3-dihydrothiazolo[3,2-a]pyrimidin-5-one (selective inhibitor for isoform 11beta-HSD1, 59.15% inhibition of isoform 11beta-HSD1 at 0.01 mM, 4.74% inhibition of isoform 11beta-HSD2 at 0.01 mM); 7-(cyclohexylmethyl)-2-methyl-5H-[1,3]thiazolo[3,2-a]pyrimidin-5-one (27.94% inhibition of isoform 11beta-HSD1 at 0.01 mM); 7-ethyl-2-(iodomethyl)-2,3-dihydro-5H-[1,3]thiazolo[3,2-a]pyrimidin-5-one (20.59% inhibition of isoform 11beta-HSD1 at 0.01 mM); 7-ethyl-2-methyl-5H-[1,3]thiazolo[3,2-a]pyrimidin-5-one (23.53% inhibition of isoform 11beta-HSD1 at 0.01 mM); carbenoxolone (89.7% inhibition of isoform 11beta-HSD1 at 0.01 mM)
IC50: 0.0069 mM for 7-(cyclohexylmethyl)-2-iodomethyl-2,3-dihydrothiazolo[3,2-a]pyrimidin-5-one (isoform 11beta-HSD1, at pH 7.4 and 37°C)
Localisation: microsome
Source tissue: adipose tissue; brain; liver
Names used: 11beta-HSD1 (isoform); 11beta-hydroxysteroid dehydrogenase; 11beta-hydroxysteroid type 1 dehydrogenase

Boudon, S.; Heidl, M.; Vuorinen, A.; Wandeler, E.; Campiche, R.; Odermatt, A.; Jackson, E. Design, synthesis, and biological evaluation of novel selective peptide inhibitors of 11beta-hydroxysteroid dehydrogenase 1 (2018), Bioorg. Med. Chem., 26, 5128-5139 .
Organisms: Homo sapiens
Protein: HSD11B1 (P28845)
Natural substrates and products: cortisone + NADPH + H+ -> cortisol + NADP+
Inhibitors (-): (R)-1-((S)-2-acetamido-3-(2-cyanophenyl)propanoyl)-N-(adamantan-2-yl)pyrrolidine-2-carboxamide; (R)-1-((S)-2-acetamido-3-(4-cyanophenyl)propanoyl)-N-(adamantan-2-yl)pyrrolidine-2-carboxamide; (R)-1-((S)-2-acetamido-3-(4-fluorophenyl)propanoyl)-N-(adamantan-2-yl)pyrrolidine-2-carboxamide; (R)-1-((S)-2-acetamido-3-(4-methoxyphenyl)propanoyl)-N-(adamantan-2-yl)pyrrolidine-2-carboxamide; (R)-1-((S)-3-([1,1'-biphenyl]-3-yl)-2-aminopropanoyl)-N-(adamantan-2-yl)pyrrolidine-2-carboxamide; (R)-1-(3-acetamidopropanoyl)-N-(adamantan-2-yl)pyrrolidine-2-carboxamide; (R)-1-(acetyl-L-tyrosyl)-N-(adamantan-2-yl)pyrrolidine-2-carboxamide; (R)-1-(acetylglycyl)-N-(adamantan-2-yl)pyrrolidine-2-carboxamide; (R)-1-(L-tryptophyl)-N-(adamantan-2-yl)pyrrolidine-2-carboxamide; (R)-1-(L-tyrosyl)-N-(adamantan-2-yl)pyrrolidine-2-carboxamide; (R)-N-(adamantan-2-yl)-1-((S)-2-(2-aminoacetamido)-3-(4-methoxyphenyl)propanoyl)pyrrolidine-2-carboxamide; (R)-N-(adamantan-2-yl)-1-((S)-2-(2-hydroxyacetamido)-3-(4-methoxyphenyl)propanoyl)pyrrolidine-2-carboxamide; (R)-N-(adamantan-2-yl)-1-((S)-2-amino-3-(3-hydroxyphenyl)propanoyl)pyrrolidine-2-carboxamide; (R)-N-(adamantan-2-yl)-1-((S)-2-amino-3-(4-ethoxyphenyl)propanoyl)pyrrolidine-2-carboxamide; 4-((S)-2-acetamido-3-((R)-2-((adamantan-2-yl)carbamoyl)pyrrolidin-1-yl)-3-oxopropyl)phenyl acetate; 4-((S)-2-acetamido-3-((R)-2-(adamantan-2-ylcarbamoyl)piperidin-1-yl)-3-oxopropyl)phenyl acetate; 4-((S)-2-acetamido-3-((R)-2-(azepane-1-carbonyl)pyrrolidin-1-yl)-3-oxopropyl)phenyl acetate; 4-((S)-2-acetamido-3-((S)-2-(adamantan-2-ylcarbamoyl)pyrrolidin-1-yl)-3-oxopropyl)phenyl acetate; 4-[3-(4-methoxyphenoxy)-3-methyl-2-oxobutyl]adamantane-1-carboxamide; glycyrrhetinic acid; not inhibited by (R)-1-(l-prolyl)-N-(adamantan-1-yl)pyrrolidine-2-carboxamide trifluoroacetate, (R)-1-(l-histidyl)-N-(adamantan-1-yl)pyrrolidine-2-carboxamide bis trifluoroacetate, (R)-1-(l-tyrosyl)-N-(adamantan-1-yl)pyrrolidine-2-carboxamide trifluoroacetate, (R)-1-(l-lysyl)-N-(adamantan-1-yl)pyrrolidine-2-carboxamide bis trifluoroacetate, (R)-1-(acetylglycyl)-N-(adamantan-1-yl)pyrrolidine-2-carboxamide, (R)-1-(acetyl-l-prolyl)-N-(adamantan-1-yl)pyrrolidine-2-carboxamide, (R)-1-(acetyl-l-tyrosyl)-N-(adamantan-1-yl)pyrrolidine-2-carboxamide, and (R)-1-(acetyl-l-prolyl)-N-(adamantan-2-yl)pyrrolidine-2-carboxamide; N-acetyl-beta-alanyl-N-adamantan-1-yl-D-prolinamide; PF-877423; PF-915275
IC50: 0.000197 mM for (R)-1-((S)-2-acetamido-3-(4-cyanophenyl)propanoyl)-N-(adamantan-2-yl)pyrrolidine-2-carboxamide (at pH 7.4 and 37°C); 0.000266 mM for (R)-1-((S)-2-acetamido-3-(4-fluorophenyl)propanoyl)-N-(adamantan-2-yl)pyrrolidine-2-carboxamide (at pH 7.4 and 37°C); 0.000373 mM for (R)-N-(adamantan-2-yl)-1-((S)-2-amino-3-(4-ethoxyphenyl)propanoyl)pyrrolidine-2-carboxamide (at pH 7.4 and 37°C); 0.000496 mM for 4-((S)-2-acetamido-3-((R)-2-((adamantan-2-yl)carbamoyl)pyrrolidin-1-yl)-3-oxopropyl)phenyl acetate (at pH 7.4 and 37°C); 0.000902 mM for (R)-1-(L-tyrosyl)-N-(adamantan-2-yl)pyrrolidine-2-carboxamide (at pH 7.4 and 37°C)
Source tissue: HEK-293 cell; keratinocyte
Names used: 11beta-HSD1; 11beta-hydroxysteroid dehydrogenase 1

Cirillo, N.; Morgan, D.J.; Pedicillo, M.C.; Celentano, A.; Lo Muzio, L.; McCullough, M.J.; Prime, S.S. Characterisation of the cancer-associated glucocorticoid system key role of 11beta-hydroxysteroid dehydrogenase type 2 (2017), Br. J. Cancer, 117, 984-993 .
Organisms: Homo sapiens
Protein: HSD11B2 (P80365)
Natural substrates and products: cortisol + NADP+ -> cortisone + NADPH + H+
Inhibitors (-): 18beta-glycyrrhetinic acid
Expression: down-regulated (enzyme expression of isoform 11beta-HSD2 is dysregulated in malignant cells)
Source tissue: DU-145 cell; HaCaT cell; HT-29 cell; HUP-T3 cell; LNCaP cell; MCF-7 cell; melanoma cell; PC-3 cell; RT-4 cell; skin squamous cell carcinoma cell; SW-620 cell; SWH-80 cell; T-24 cell; VCaP cell
Names used: 11beta-HSD2; 11beta-hydroxysteroid dehydrogenase type 2

Dammann, C.; Stapelfeld, C.; Maser, E. Expression and activity of the cortisol-activating enzyme 11beta-hydroxysteroid dehydrogenase type 1 is tissue and species-specific (2019), Chem. Biol. Interact., 303, 57-61 .
Organisms: Homo sapiens
Protein: HSD11B1 (P28845)
Natural substrates and products: cortisone + NADPH + H+ -> cortisol + NADP+
Cofactors: NADPH (dependent on)
Inhibitors (-): carbenoxolone; epigallocatechin gallate; glycyrrhetinic acid; Momordica charantia extract
Function: physiological function (the enzyme plays important roles in the development of the metabolic syndrome as well as at the interface of inflammation and obesity)
Localisation: endoplasmic reticulum; microsome
Source tissue: adipose tissue; brain; heart; inflammatory cell; leukocyte; liver (highest expression); ovary; skeletal muscle; testis; uterus; vasculature
Names used: 11beta-HSD type 1; 11beta-HSD1; 11beta-hydroxysteroid dehydrogenase type 1